Reaction: a rhodoquinol (MNXM148016) + fumarate (MNXM737340) = a rhodoquinone (MNXM148017) + succinate (MNXM25)
Not balanced or not checked.
Compounds:
- a rhodoquinol (MNXM148016; metacycM:Rhodoquinols), C13H18NO3*, charge 0, SMILES [*]C/C(C)=C/CC1=C(O)C(OC)=C(N)C(O)=C1C
- fumarate (MNXM737340; chebi:29806), C4H2O4, charge -2, SMILES O=C([O-])/C=C/C(=O)[O-]
- a rhodoquinone (MNXM148017; metacycM:Rhodoquinones), C13H16NO3*, charge 0, SMILES [*]C/C(C)=C/CC1=C(C)C(=O)C(N)=C(OC)C1=O
- succinate (MNXM25; chebi:30031), C4H4O4, charge -2, SMILES O=C([O-])CCC(=O)[O-]

The same reaction in each source database:
- MetaCyc: a rhodoquinone + succinate <= a rhodoquinol + fumarate
- ModelSEED: Fumarate + Rhodoquinols = Succinate + Rhodoquinones

Names: succinate dehydrogenase
EC numbers: 1.3.5.1 (succinate dehydrogenase); 1.3.5.4 (Transferred entry: 1.3.5.1)
Source identifiers: MetaCyc RXN-14963, ModelSEED rxn41190
MetaNetX MNXR119041
